Reaction: L-lysine (MNXM1364268) + L-tryptophan (MNXM741553) = Tryptophanyl-Lysine (MNXM744941) + H2O (WATER)
Mass and charge balanced.

The same reaction in each source database:
- BiGG: L-Lysine + L-Tryptophan = H2O H2O + Tryptophanyl-Lysine
- VMH: Water + Tryptophanyl-Lysine => L-lysine + L-tryptophan

Names: Metabolism (Formation/Degradation) of TrpLys

Source identifiers: BiGG TRPLYSr, VMH TRPLYSr
MetaNetX MNXR163077
